Organism: Homo sapiens
Category: Drug Action

## Proteins
Solute carrier organic anion transporter family member 1B1 (SLCO1B1, Q9Y6L6)

## Compounds and other labels in the diagram
Inhibition; Liver; Magnesium; Protein; Ribosome; Telaprevir; Zinc (II) ion

## Summary
Telaprevir is an NS3/4A viral protease inhibitor used in combination with other antivirals for the curative treatment of chronic Hepatitis C Virus infections. Hepatitis C virus lipoviroparticles enter target hepatocytes via receptor-mediated endocytosis. The lipoviroparticles attach to LDL-R and SR-B1, and then the virus binds to CD81 and subsequently claudin-1 and occludin, which mediate the late steps of viral entry. The virus is internalized by clathrin-dependent endocytosis. RNA is released from the mature Hepatitis C virion and translated at the rough endoplasmic reticulum into a single Genome polyprotein. Paritaprevir accumulates in the liver after uptake into hepatocytes via solute carrier organic anion transporter family member 1B1. Paritaprevir inhibits NS3/4A protease, which is an enzyme that cleaves the heptatitis C virus polyprotein downstream of the NS3 proteolytic site, which generates nonstructural proteins NS3, NS4A, NS4B, NS5A, and NS5B. These proteins are required in viral RNA replication, therefore because of the inhibition of their formation, RNA replication cannot occur. Because RNA replication does not occur, the mature virion is unable to form. At higher concentration above their antiviral half-maximal effective concentration (EC50), Paritaprevir and other NS3/4A inhibitors also restore interferon (IFN)-signaling pathways that are thought to be disrupted by NS3/4A protease and recover innate immune processes. NS3/4A protease cleaves two essential adaptor proteins that initiate signaling leading to activation of IFN regulatory factor 3 and IFN-α/β synthesis, which are mitochondrial antiviral-signaling proteins.

## References
PMID 21497514, PMID 26694454, PMID 18479202, PMID 22180548, PMID 22332992, PMID 22954756, PMID 29126136

Pathway: Telaprevir Action Pathway (PW127527)